Enzyme: PDK
Organism: Arabidopsis thaliana
Source: iPTMnet
Note: the organism is that of the substrates

Substrates (phosphorylation sites) (1):
- PDK (pyruvate dehydrogenase kinase): H121 (UniProt); PMID 10861228
